A biochemical reaction

[Equation]
2-Oxo-9-methylthiononanoic acid + L-Amino acid <=> Pentahomomethionine + 2-Oxo acid

[Compounds]
  L-Amino acid (C00151, C2H4NO2R)
  2-Oxo acid (C00161, C2HO3R)
  2-Oxo-9-methylthiononanoic acid (C17228, C10H18O3S)
  Pentahomomethionine (C17229, C10H21NO2S)

[Substrate-product pairs]
  2-Oxo-9-methylthiononanoic acid / Pentahomomethionine (RC00006)
  L-Amino acid / 2-Oxo acid (RC00025)

[Pathways]
  Glucosinolate biosynthesis (map00966)
  2-Oxocarboxylic acid metabolism (map01210)

This reaction is pentahomomethionine:2-oxo-acid aminotransferase.
KEGG reaction R08643

[Enzymes]
  (EC 2.6.1.-)
